ginsenoside degradation I (MetaCyc pathway; reactions matched in BKMS-react)

- ginsenosidase type II (EC 3.2.1.B23); Sulfolobus solfataricus beta-glycosidase (EC 3.2.1.B26); ginsenoside Rb1 beta-glucosidase (EC 3.2.1.192); ginsenosidase type I (EC 3.2.1.193); 20-O-multi-glycoside ginsenosidase (EC 3.2.1.195): ginsenoside Rb1 + H2O = ginsenoside Rd + D-glucopyranose
   note: natural substrates
   ids: MetaCyc RXN-11132; BRENDA BR50699
- ginsenosidase type III (EC 3.2.1.191); no enzyme assigned: ginsenoside Rb1 + H2O = gypenoside XVII + D-glucopyranose
   note: natural substrates
   ids: MetaCyc RXN-14621; BRENDA BS423597
- ginsenosidase type II (EC 3.2.1.B23); ginsenosidase type III (EC 3.2.1.191); 20-O-multi-glycoside ginsenosidase (EC 3.2.1.195): ginsenoside G17 + H2O = ginsenoside F2 + D-glucose
   note: natural substrates
   ids: MetaCyc RXN-14723; BRENDA BS448608
- ginsenosidase type III (EC 3.2.1.191); ginsenosidase type I (EC 3.2.1.193): ginsenoside Rd + H2O = ginsenoside F2 + D-glucopyranose
   note: natural substrates
   ids: MetaCyc RXN-11133; BRENDA BS423611
Gene names in square brackets are Swiss-Prot proteins with that EC number.